# N5-Formyl-THF Drug Metabolism Pathway (SMP0145332)

Organism: Homo sapiens
Category: Metabolite Pathway / Metabolic

## Compounds and other labels in the diagram
N5-Formyl-THF